Reaction: ubiquinol-10 [side 1] + dihydroxyacetone phosphate [side 2] = ubiquinone-10 [side 1] + sn-glycerol 3-phosphate [side 2]
Mass and charge balanced. Transport between compartments.
Compounds:
- ubiquinol-10 (MNXM1108515; chebi:64183), C59H92O4, charge 0, SMILES COC1=C(O)C(C)=C(C/C=C(\C)CC/C=C(\C)CC/C=C(\C)CC/C=C(\C)CC/C=C(\C)CC/C=C(\C)CC/C=C(\C)CC/C=C(\C)CC/C=C(\C)CCC=C(C)C)C(O)=C1OC
- dihydroxyacetone phosphate (MNXM77; chebi:57642), C3H5O6P, charge -2, SMILES O=C(CO)COP(=O)([O-])[O-]
- ubiquinone-10 (MNXM1364539; chebi:46245), C59H90O4, charge 0, SMILES COC1=C(OC)C(=O)C(C/C=C(\C)CC/C=C(\C)CC/C=C(\C)CC/C=C(\C)CC/C=C(\C)CC/C=C(\C)CC/C=C(\C)CC/C=C(\C)CC/C=C(\C)CCC=C(C)C)=C(C)C1=O
- sn-glycerol 3-phosphate (MNXM66; chebi:57597), C3H7O6P, charge -2, SMILES O=P([O-])([O-])OC[C@H](O)CO

The same reaction in each source database:
- BiGG: Dihydroxyacetone phosphate [cytosol] + Ubiquinol-10 [mitochondrion] = Glycerol 3-phosphate [cytosol] + Ubiquinone-10 [mitochondrion]
- VMH: ubiquinone-10 [mitochondrion] + Glycerol 3-phosphate [cytosol] => Dihydroxyacetone phosphate [cytosol] + Ubiquinol-10 [mitochondrion]

Names: Sn-Glycerol-3-Phosphate: (Acceptor) 2-Oxidoreductase

Source identifiers: BiGG r0205, VMH r0205
MetaNetX MNXR163340
